MNXR106144: Resistance-Nodulation-Cell Division (RND)

Reaction: hydrogencarbonate (MNXM1094693) [side 1] + leukotriene B4 (MNXM1368516) [side 2] + S-glutathionyl-ethacrynic-acid (MNXM162248) [side 1] = hydrogencarbonate (MNXM1094693) [side 2] + leukotriene B4 (MNXM1368516) [side 1] + S-glutathionyl-ethacrynic-acid (MNXM162248) [side 2]
Mass and charge balanced. Transport between compartments.
Compounds:
- hydrogencarbonate (MNXM1094693; chebi:17544), CHO3, charge -1, SMILES [H]OC(=O)[O-]
- leukotriene B4 (MNXM1368516; chebi:57461), C20H31O4, charge -1, SMILES CCCCC/C=C\C[C@@H](O)/C=C/C=C/C=C\[C@@H](O)CCCC(=O)[O-]
- S-glutathionyl-ethacrynic-acid (MNXM162248; biggM:HC02201), C23H27Cl2N3O9S, charge 0, SMILES C=C(CC)C(=O)C1=C(Cl)C(Cl)=C(OCC(=O)SC[C@H](NC(=O)CC[C@H](N)C(=O)O)C(=O)NCC(=O)O)C=C1
EC numbers: 2.A.60.1.5

The same reaction in each source database:
- BiGG r2247 (Resistance-Nodulation-Cell Division (RND)): Bicarbonate [extracellular] + Leukotriene B4(1-) [cytosol] + S-glutathionyl-ethacrynic-acid [extracellular] = Bicarbonate [cytosol] + Leukotriene B4(1-) [extracellular] + S-glutathionyl-ethacrynic-acid [cytosol]
